Serine glycine biosynthesis

Organism: multiple species (generic pathway)
Source: PANTHER Pathway P02776

The biosynthesis of amino acids serine and glycine both critical for protein synthesis.
Website=www.biocyc.org/Ecoli/Pathways/
Reference: Biochemistry (text) Voet and Voet

Steps (the source gives no order; links and order are inferred where one step's product is used by another):

Reaction 1: State transition
Reaction: NAD + 3-phosphoglycerate → 3-phosph-hydroxypyruvate + NADH
Catalyst: Phosphoglycerate dehydrogenase
Where:
  Phosphoglycerate dehydrogenase: family of Homo sapiens PHGDH; Anopheles gambiae 1279816; Aquifex aeolicus VF5 serA; Arabidopsis thaliana PGDH1, PGDH2, PGDH3; Bacillus subtilis subsp. subtilis str. 168 serA; Bos taurus PHGDH; Caenorhabditis briggsae A0AAE9J876; Caenorhabditis elegans phdh-1; Deinococcus radiodurans R1 = ATCC 13939 = DSM 20539 DR_1291; Drosophila melanogaster CG6287; Escherichia coli K-12 serA; Halobacterium salinarum NRC-1 serA1, serA3; Macaca mulatta PHGDH; Methanocaldococcus jannaschii DSM 2661 serA; Methanosarcina acetivorans C2A serA; Mus musculus Phgdh; Mycobacterium tuberculosis H37Rv serA; Pan troglodytes PHGDH; Pseudomonas aeruginosa PAO1 serA; Pyrobaculum aerophilum str. IM2 PAE3320; Rattus norvegicus Phgdh; Saccharolobus solfataricus P2 serA-2, serA-1; Saccharomyces cerevisiae S288C SER3, SER33; Schizosaccharomyces pombe 972h- SPCC364.07; Streptomyces coelicolor A3(2) serA; Synechocystis sp. PCC 6803 substr. Kazusa serA, slr2123; Thermotoga maritima MSB8 TM_1401, TM_0327
Leads to: step 2

Reaction 2: State transition
Reaction: glutamate + 3-phosph-hydroxypyruvate → ketoglutarate + 3-phospho-serine
Catalyst: Phosphoserine aminotransferase
Where:
  Phosphoserine aminotransferase: family of Homo sapiens PSAT1; Anopheles gambiae 1275935; Arabidopsis thaliana PSAT2, PSAT1; Bacillus subtilis subsp. subtilis str. 168 serC; Bos taurus PSAT1; Caenorhabditis briggsae A0AAE9E0V3; Caenorhabditis elegans F26H9.5; Drosophila melanogaster CG11899; Escherichia coli K-12 serC; Macaca mulatta PSAT1; Mus musculus Psat1; Mycobacterium tuberculosis H37Rv serC; Oryza sativa Japonica Group Os03g0157900; Pseudomonas aeruginosa PAO1 serC; Rattus norvegicus Psat1; Saccharomyces cerevisiae S288C SER1; Schizosaccharomyces pombe 972h- SPAC1F12.07; Streptomyces coelicolor A3(2) serC
Leads to: step 3

Reaction 3: State transition
Reaction: H2O + 3-phospho-serine → serine + PO4
Catalyst: Phosphoserine phosphatase
Where:
  Phosphoserine phosphatase: family of Homo sapiens PSPH; Arabidopsis thaliana PSP; Bos taurus PSPH; Caenorhabditis elegans Y62E10A.13; Drosophila melanogaster aay; Escherichia coli K-12 serB; Halobacterium salinarum NRC-1 serB; Methanocaldococcus jannaschii DSM 2661 MJ1594; Methanosarcina acetivorans C2A serB; Monodelphis domestica PSPH; Mus musculus Psph; Mycobacterium tuberculosis H37Rv serB2; Pan troglodytes PSPH; Pseudomonas aeruginosa PAO1 PA4960; Rattus norvegicus Psph; Saccharomyces cerevisiae S288C SER2; Schizosaccharomyces pombe 972h- SPBC3H7.07c; Streptomyces coelicolor A3(2) SCO1808
Leads to: step 4

Reaction 4: State transition
Reaction: serine + THF → H2O + 5,10-CH2-THF + glycine
Catalyst: Glycine hydroxymethyltransferase

Genes (3): PHGDH, PSAT1, PSPH